Network: ASL deficiency in urea cycle
KEGG network element N00595, Homo sapiens
Type: Variant

Definition:
NH3 -- CPS1 >> OTC >> ASS1 >> ASL*

Steps:
Step 1: NH3 (Ammonia) is processed by CPS1, then OTC, then ASS1.
Step 2: The mutant ASL* fails to act on the product of ASS1.

Variants:
  435v1 (ASL*)  ASL deficiency

Metabolites:
  Ammonia (C00014)

Genes:
  CPS1; carbamoyl-phosphate synthase 1 (GeneID 1373)
  OTC; ornithine carbamoyltransferase (GeneID 5009)
  ASS1; argininosuccinate synthase 1 (GeneID 445)
  ASL; argininosuccinate lyase (GeneID 435)

Network maps:
  Urea cycle (nt06010)

Diseases:
  Primary hyperammonemic disorders (Urea cycle disorders) (H01398)
  Argininosuccinic aciduria (H01028)

References:
  Walker DC et al. Molecular analysis of human argininosuccinate lyase: mutant characterization and alternative splicing of the coding region. Proc Natl Acad Sci U S A 87:9625-9 (1990) PMID:2263616
